Reaction: O2 + 3,5-Dihydroxyphenylacetyl-CoA <-> Coenzyme A + 3,5-Dihydroxyphenylglyoxylate (SABIO-RK)